Organism: Solibacter usitatus (strain Ellin6076)

Member: D-alanine--D-alanine ligase, gene ddl (Acid_2799), UniProt Q023Q5, EC 6.3.2.4
  2 D-alanine + ATP = D-alanyl-D-alanine + ADP + phosphate + H(+) [RHEA:11224]
  Cofactors: Mg(2+), Mn(2+)
  Location: Cytoplasm
  Function: Cell wall formation.
  Evidence for the pathway: by sequence model
Member: Phospho-N-acetylmuramoyl-pentapeptide-transferase, gene mraY (Acid_7314), UniProt Q01Q45, EC 2.7.8.13
  UDP-N-acetyl-alpha-D-muramoyl-L-alanyl-gamma-D-glutamyl-meso-2,6-diaminopimeloyl-D-alanyl-D-alanine + di-trans,octa-cis-undecaprenyl phosphate = di-trans,octa-cis-undecaprenyl diphospho-N-acetyl-alpha-D-muramoyl-L-alanyl-D-glutamyl-meso-2,6-diaminopimeloyl-D-alanyl-D-alanine + UMP [RHEA:28386]
  Cofactors: Mg(2+)
  Location: Cell inner membrane; Multi-pass membrane protein
  Function: Catalyzes the initial step of the lipid cycle reactions in the biosynthesis of the cell wall peptidoglycan: transfers peptidoglycan precursor phospho-MurNAc-pentapeptide from UDP-MurNAc-pentapeptide onto the lipid carrier undecaprenyl phosphate, yielding undecaprenyl-pyrophosphoryl-MurNAc-pentapeptide, known as lipid I.
  Evidence for the pathway: by sequence model
Member: UDP-N-acetylglucosamine 1-carboxyvinyltransferase, gene murA (Acid_7425), UniProt Q01PT7, EC 2.5.1.7
  phosphoenolpyruvate + UDP-N-acetyl-alpha-D-glucosamine = UDP-N-acetyl-3-O-(1-carboxyvinyl)-alpha-D-glucosamine + phosphate [RHEA:18681]
  Location: Cytoplasm
  Function: Cell wall formation. Adds enolpyruvyl to UDP-N-acetylglucosamine.
  Evidence for the pathway: by sequence model
Member: UDP-N-acetylenolpyruvoylglucosamine reductase, gene murB (Acid_7881), UniProt Q01NJ5, EC 1.3.1.98
  UDP-N-acetyl-alpha-D-muramate + NADP(+) = UDP-N-acetyl-3-O-(1-carboxyvinyl)-alpha-D-glucosamine + NADPH + H(+) [RHEA:12248]
  Cofactors: FAD
  Location: Cytoplasm
  Function: Cell wall formation.
  Evidence for the pathway: by sequence model
Member: UDP-N-acetylmuramate--L-alanine ligase, gene murC (Acid_7310), UniProt Q01Q49, EC 6.3.2.8
  UDP-N-acetyl-alpha-D-muramate + L-alanine + ATP = UDP-N-acetyl-alpha-D-muramoyl-L-alanine + ADP + phosphate + H(+) [RHEA:23372]
  Location: Cytoplasm
  Evidence for the pathway: by sequence model
Member: UDP-N-acetylmuramoylalanine--D-glutamate ligase, gene murD (Acid_7313), UniProt Q01Q46, EC 6.3.2.9
  UDP-N-acetyl-alpha-D-muramoyl-L-alanine + D-glutamate + ATP = UDP-N-acetyl-alpha-D-muramoyl-L-alanyl-D-glutamate + ADP + phosphate + H(+) [RHEA:16429]
  Location: Cytoplasm
  Function: Cell wall formation. Catalyzes the addition of glutamate to the nucleotide precursor UDP-N-acetylmuramoyl-L-alanine (UMA).
  Evidence for the pathway: by sequence model
Member: UDP-N-acetylmuramoyl-L-alanyl-D-glutamate--2,6-diaminopimelate ligase, gene murE (Acid_7316), UniProt Q01Q43, EC 6.3.2.13
  UDP-N-acetyl-alpha-D-muramoyl-L-alanyl-D-glutamate + meso-2,6-diaminopimelate + ATP = UDP-N-acetyl-alpha-D-muramoyl-L-alanyl-gamma-D-glutamyl-meso-2,6-diaminopimelate + ADP + phosphate + H(+) [RHEA:23676]
  Cofactors: Mg(2+)
  Location: Cytoplasm
  Evidence for the pathway: by sequence model
Member: UDP-N-acetylglucosamine--N-acetylmuramyl-(pentapeptide) pyrophosphoryl-undecaprenol N-acetylglucosamine transferase, gene murG (Acid_7311), UniProt Q01Q48, EC 2.4.1.227
  di-trans,octa-cis-undecaprenyl diphospho-N-acetyl-alpha-D-muramoyl-L-alanyl-D-glutamyl-meso-2,6-diaminopimeloyl-D-alanyl-D-alanine + UDP-N-acetyl-alpha-D-glucosamine = di-trans,octa-cis-undecaprenyl diphospho-[N-acetyl-alpha-D-glucosaminyl-(1->4)]-N-acetyl-alpha-D-muramoyl-L-alanyl-D-glutamyl-meso-2,6-diaminopimeloyl-D-alanyl-D-alanine + UDP + H(+) [RHEA:31227]
  Location: Cell inner membrane; Peripheral membrane protein; Cytoplasmic side
  Function: Cell wall formation. Catalyzes the transfer of a GlcNAc subunit on undecaprenyl-pyrophosphoryl-MurNAc-pentapeptide (lipid intermediate I) to form undecaprenyl-pyrophosphoryl-MurNAc-(pentapeptide)GlcNAc (lipid intermediate II).
  Evidence for the pathway: by sequence model

Pathway: peptidoglycan biosynthesis (cell wall biogenesis) in Solibacter usitatus (strain Ellin6076).
